Dual specificity protein phosphatase 26 (gene DUSP26, UniProt Q9BV47, HMDBP11723, locus 8p12); also called Dual specificity phosphatase SKRP3, Low-molecular-mass dual-specificity phosphatase 4, Mitogen-activated protein kinase phosphatase 8, Novel amplified gene in thyroid anaplastic cancer, DSP-4, LDP-4, MAP kinase phosphatase 8, MKP-8

Organism: Homo sapiens
EC: 3.1.3.16, 3.1.3.48
Specific function: Inactivates MAPK1 and MAPK3 which leads to dephosphorylation of heat shock factor protein 4 and a reduction in its DNA-binding activity. Inhibits MAP kinase p38 by dephosphorylating it and inhibits p38-mediated apoptosis in anaplastic thyroid cancer cells. Can also induce activation of MAP kinase p38 and c-Jun N-terminal kinase (JNK).

Reactions:
Protein tyrosine phosphate + Water = protein tyrosine + Phosphate (experimental data)
A phosphoprotein + Water = a protein + Phosphate (experimental data)

Associated metabolites:
Water; Phosphate

Gene Ontology:
Biological process: peptidyl-tyrosine dephosphorylation
Cellular component: Golgi apparatus; nucleus; mitochondrion
Molecular function: protein tyrosine phosphatase activity; protein tyrosine/serine/threonine phosphatase activity